Glycolysis/Gluconeogenesis in Escherichia coli IHE3034
Subsystem of iECOK1_1307, a genome-scale metabolic model of Escherichia coli IHE3034. It holds 22 reactions and 32 genes.

1. Enolase, EC 4.2.1.11
   D-Glycerate 2-phosphate <=> H2O + Phosphoenolpyruvate  (cytosol)
   Genes: eno [ECOK1_3153]
   Rhea 10166, 10165; KEGG R00658; MetaNetX MNXR97932

2. Pyruvate kinase, EC 2.7.1.40
   ADP + H+ + Phosphoenolpyruvate => ATP + Pyruvate  (cytosol)
   Genes: pykA [ECOK1_1973] or pykF [ECOK1_1796]
   Rhea 18160, 18159; KEGG R00200; MetaNetX MNXR103371

3. Pyruvate dehydrogenase, EC 1.8.1.4, 1.2.1.51, 1.2.4.1, 2.3.1.12
   CoA + NAD+ + Pyruvate => Acetyl-CoA + CO2 + NADH  (cytosol)
   Genes: aceE [ECOK1_0116] and aceF [ECOK1_0117] and lpdA [ECOK1_0118]
   Rhea 28043, 28045; KEGG R00209; MetaNetX MNXR102425

4. Phosphoenolpyruvate synthase, EC 2.7.9.2
   ATP + H2O + Pyruvate => AMP + 2 H+ + Phosphoenolpyruvate + Phosphate  (cytosol)
   Genes: ppsA [ECOK1_1822]
   Rhea 11364, 11367; KEGG R00199; MetaNetX MNXR103140

5. Glucose-1-phosphatase, EC 3.1.3.10
   D-Glucose 1-phosphate + H2O => D-Glucose + Phosphate  (periplasm)
   Genes: agp [ECOK1_1054]
   Rhea 19933, 19936; KEGG R00304; MetaNetX MNXR99844

6. Phosphoglycerate mutase, EC 5.4.2.1, 5.4.2.11, 5.4.2.12
   D-Glycerate 2-phosphate <=> 3-Phospho-D-glycerate  (cytosol)
   Genes: gpmI [ECOK1_4056] or ECOK1_4966 or gpmA [ECOK1_0755]
   Rhea 15902, 15903; KEGG R01518; MetaNetX MNXR102547

7. Phosphoglycerate kinase, EC 2.7.2.3
   3-Phospho-D-glycerate + ATP <=> 3-Phospho-D-glyceroyl phosphate + ADP  (cytosol)
   Genes: pgk [ECOK1_3309]
   Rhea 14801, 14804; KEGG R01512; MetaNetX MNXR102538

8. Glyceraldehyde-3-phosphate dehydrogenase, EC 1.2.1.12, 1.2.1.59
   Glyceraldehyde 3-phosphate + NAD+ + Phosphate <=> 3-Phospho-D-glyceroyl phosphate + H+ + NADH  (cytosol)
   Genes: gapA [ECOK1_1898]
   Rhea 10303, 10300; KEGG R01061; MetaNetX MNXR100040

9. Fructose 6-phosphate aldolase, EC 4.1.2
   D-Fructose 6-phosphate <=> Dihydroxyacetone + Glyceraldehyde 3-phosphate  (cytosol)
   Genes: fsaA [ECOK1_0827] or fsaB [ECOK1_4419]
   Rhea 28002, 28003; MetaNetX MNXR99075

10. Fructose-bisphosphate aldolase, EC 4.1.2.13
   D-Fructose 1,6-bisphosphate <=> Dihydroxyacetone phosphate + Glyceraldehyde 3-phosphate  (cytosol)
   Genes: fbaB [ECOK1_2326] or ECOK1_1892 or fbaA [ECOK1_3308]
   Rhea 14729, 14732; KEGG R01068; MetaNetX MNXR99459

11. Triose-phosphate isomerase, EC 5.3.1.1
   Dihydroxyacetone phosphate <=> Glyceraldehyde 3-phosphate  (cytosol)
   Genes: tpiA [ECOK1_4387]
   Rhea 18587, 18588; KEGG R01015; MetaNetX MNXR104918

12. Fructose-bisphosphatase, EC 3.1.3.11
   D-Fructose 1,6-bisphosphate + H2O => D-Fructose 6-phosphate + Phosphate  (cytosol)
   Genes: glpX [ECOK1_4393] or fbp [ECOK1_4747] or yggF
   Rhea 11067, 11065; MetaNetX MNXR99465

13. Phosphofructokinase, EC 2.7.1.11
   ATP + D-Fructose 6-phosphate => ADP + D-Fructose 1,6-bisphosphate + H+  (cytosol)
   Genes: pfkA [ECOK1_4384] or pfkB [ECOK1_1844]
   Rhea 16111, 16109; MetaNetX MNXR102507

14. Glucose-6-phosphate isomerase, EC 5.3.1.9
   D-Glucose 6-phosphate <=> D-Fructose 6-phosphate  (cytosol)
   Genes: pgi [ECOK1_4510]
   MetaNetX MNXR102535

15. Glucose-6-phosphate phosphatase, EC 3.1.3.9, 3.1.3.58
   D-Glucose 6-phosphate + H2O => D-Glucose + Phosphate  (cytosol)
   Genes: supH [ECOK1_0824]
   Rhea 16691, 16689; KEGG R00303; MetaNetX MNXR99912

16. Hexokinase (D-glucose:ATP), EC 2.7.1.1, 2.7.1.2
   ATP + D-Glucose => ADP + D-Glucose 6-phosphate + H+  (cytosol)
   Genes: glk [ECOK1_2704]
   Rhea 17827, 17828; KEGG R00299; MetaNetX MNXR100612

17. 1,4-alpha-glucan branching enzyme (glycogen -> bglycogen), EC 2.4.1.18
   Glycogen => Branching glycogen  (cytosol)
   Genes: glgB [ECOK1_3857]
   MetaNetX MNXR100155

18. Glycogen phosphorylase, EC 2.4.1.1
   Branching glycogen + Phosphate => D-Glucose 1-phosphate  (cytosol)
   Genes: malP [ECOK1_3832]
   MetaNetX MNXR100215

19. Glucose-1-phosphate adenylyltransferase, EC 2.7.7.27
   ATP + D-Glucose 1-phosphate + H+ => ADPglucose + Diphosphate  (cytosol)
   Genes: glgC [ECOK1_3855]
   Rhea 12122, 12121; KEGG R00948; MetaNetX MNXR100243

20. Glycogen synthase (ADPGlc), EC 2.4.1.21
   ADPglucose => ADP + Glycogen + H+  (cytosol)
   Genes: glgA [ECOK1_3854]
   MetaNetX MNXR100223

21. Glycogen phosphorylase
   Glycogen + Phosphate => D-Glucose 1-phosphate  (cytosol)
   Genes: malP [ECOK1_3832]
   MetaNetX MNXR100214

22. Glycogen debranching enzyme (bglycogen -> glycogen), EC 2.4.1.18
   Branching glycogen => Glycogen  (cytosol)
   Genes: glgX [ECOK1_3856]
   MetaNetX MNXR100155